Reaction: (R)-(+)-citronellal + NADPH = hotrienol + NADP(+)
Not balanced or not checked.

The same reaction in each source database:
- ModelSEED: NADP + 3 H+ + hotrienol = NADPH + (R)-(+)-Citronellal

Names: alcohol dehydrogenase [NAD(P)+]; ALCOHOL-DEHYDROGENASE-NADP+-RXN.c.metaexp.CPD-12885_CPD-7983_NADP_NADPH; alcohol dehydrogenase [NAD(P)]; alcohol:NAD(P)+ oxidoreductase; aldehyde reductase (NADPH/NADH); retinal reductase; alcohol dehydrogenase [NAD(P)(+)]
EC numbers: 1.1.1.71 (alcohol dehydrogenase [NAD(P)(+)])
Source identifiers: ModelSEED rxn35963
MetaNetX MNXR181298
